Reaction: Isobutanol + NAD+ <-> NADH + 2-Methylpropanal (SABIO-RK)

Drosophila lebanonensis: alcohol dehydrogenase (EC 1.1.1.1).
  - Isobutanol + NAD+ => NADH + 2-Methylpropanal; recombinant; pH 9.5, 23.5 °C; concentration(Isobutanol) 5e-05 to 0.1 M, concentration(NAD+) 0.0005 M, kcat/Km(Isobutanol) 590 M^-1 s^-1, kcat 1.6 s^-1, Km(Isobutanol) 0.0027 M